Slc7a8 (MGI:MGI:1355323)
Organism: Mus musculus
Type: Gene Ontology causal activity model

Annotated activities:
- Slc7a8 has L-amino acid transmembrane transporter activity [PMID 15659399]
- Slc7a8 has amine transmembrane transporter activity [PMID 10610726]
- Slc7a8 acts causally upstream of or within L-amino acid transport [PMID 15659399]
- Slc7a8 acts causally upstream of or within amino acid transport [PMID 10610726]
Other statements:
- Slc7a8 (located in plasma membrane) [PMID 10610726]